9-cis-retinal
Homo sapiens, Comparative Toxicogenomics Database, MeSH C031390

9-cis-retinal results in increased expression of mRNA:
- MITF, TYR (PMID 23489423)

9-cis-retinal results in increased activity of protein:
- CYP3A4 (PMID 16632523)

Interactions in context:
- ADH1B protein results in increased metabolism of 9-cis-retinal (PMID 17279314)
- AKR1B10 protein results in increased reduction of 9-cis-retinal (PMID 21851338)
- AKR1C1 protein results in increased reduction of 9-cis-retinal (PMID 21851338)
- AKR1C3 protein mutant form results in increased reduction of 9-cis-retinal (PMID 21851338)
- AKR1C3 protein results in increased reduction of 9-cis-retinal (PMID 21851338)
- AKR1C4 protein results in increased reduction of 9-cis-retinal (PMID 21851338)
- ALDH1A1 mutant form inhibits the reaction [9-cis-retinal results in increased expression of MITF mRNA] (PMID 23489423)
- ALDH1A1 mutant form inhibits the reaction [9-cis-retinal results in increased expression of TYR mRNA] (PMID 23489423)
- 1,4-bis(2-(3,5-dichloropyridyloxy))benzene promotes the reaction [9-cis-retinal promotes the reaction [[RXRA protein binds to NR1I3 protein] which binds to CYP3A4 promoter]] (PMID 19686701)
- 9-cis-retinal promotes the reaction [1,4-bis(2-(3,5-dichloropyridyloxy))benzene promotes the reaction [[RXRA protein binds to NR1I3 protein] which binds to CYP3A4 promoter]] (PMID 19686701)
- 9-cis-retinal promotes the reaction [[RXRA protein binds to NR1I2 protein] which results in increased expression of CYP3A4 mRNA] (PMID 16632523)
- 9-cis-retinal promotes the reaction [[RXRA protein binds to NR1I3 protein] which binds to CYP3A4 promoter] (PMID 19686701)

Effects on cell and tissue processes:
- CYP2C9 protein promotes the reaction [[9-cis-retinal results in increased cellular response to high light intensity] which results in increased cell death], in Photoreceptor Cells, Cell Line (PMID 24519941)
- Sulfaphenazole inhibits the reaction [CYP2C9 protein promotes the reaction [[9-cis-retinal results in increased cellular response to high light intensity] which results in increased cell death]], in Photoreceptor Cells, Cell Line (PMID 24519941)
- 9-cis-retinal results in increased melanin biosynthetic process, in Skin, Cell Line, Tumor (PMID 23489423)
